Drug group: Deleobuvir
KEGG drug group DG01828

[Class]
Antiviral
DG03198  Anti-HCV agent
DG02000  HCV NS5B polymerase inhibitor

[Members]
D10554  Deleobuvir (USAN/INN)
D10622  Deleobuvir sodium (JAN/USAN)
